# NECTIN
Organism: Homo sapiens
Source: CellChatDB, pathway

Members (8):
CADM3, CD226, NECTIN1, NECTIN2, NECTIN3, NECTIN4, PVR, TIGIT